Kinetic measurements of one enzymatic reaction
Rattus norvegicus: glutamine---pyruvate transaminase (EC 2.6.1.15). Source: The glutamine transaminase-omega-amidase system in rat and human brain (PMID 894284).
  forward direction; tissue liver; rate law Michaelis-Menten; pH 9, 37 °C; Vmax 2.167e-06 mol s^-1 g^-1, Km(L-Glutamine) 0.00065 M, concentration(Phenylpyruvate) 0.00025 M
  forward direction; tissue brain; rate law Michaelis-Menten; pH 9, 37 °C; Vmax 3.889e-06 mol s^-1 g^-1, concentration(Phenylpyruvate) 0.00025 M, Km(L-Glutamine) 0.0006 M
  forward direction; tissue liver; rate law Michaelis-Menten; pH 9, 37 °C; Vmax 1.5e-06 mol s^-1 g^-1, concentration(L-Glutamine) 0.02 M, concentration(Phenylpyruvate) 0 to 5e-05 M, Km(Phenylpyruvate) 1.5e-05 M
  forward direction; tissue brain; rate law Michaelis-Menten; pH 9, 37 °C; Vmax 2.361e-06 mol s^-1 g^-1, Km(Phenylpyruvate) 2e-05 M, concentration(L-Glutamine) 0.02 M, concentration(Phenylpyruvate) 0 to 5e-05 M

Reaction: L-Glutamine + Phenylpyruvate <-> L-Phenylalanine + 2-Oxoglutaramate (SABIO-RK)